A mathematical model


Rules and equations
- d(V_membrane)/dt = (-(i_Na + i_si + i_K2 + i_x1 + i_x2 + i_qr + i_K1 + i_Na_b + i_Cl_b)) / C
- d(m)/dt = alpha_m * (1 - m) - beta_m * m
- d(h)/dt = alpha_h * (1 - h) - beta_h * h
- d(d)/dt = alpha_d * (1 - d) - beta_d * d
- d(f)/dt = alpha_f * (1 - f) - beta_f * f
- d(s)/dt = alpha_s * (1 - s) - beta_s * s
- d(x1)/dt = alpha_x1 * (1 - x1) - beta_x1 * x1
- d(x2)/dt = alpha_x2 * (1 - x2) - beta_x2 * x2
- d(q)/dt = alpha_q * (1 - q) - beta_q * q
- d(r)/dt = alpha_r * (1 - r) - beta_r * r
- i_Na = g_Na * m^3 * h * (V_membrane - E_Na)
- alpha_m = (V_fast_sodium_current_m_gate + 47) / (1 - exp((-(V_fast_sodium_current_m_gate + 47)) / 10))
- beta_m = 40 * exp((-0.056) * (V_fast_sodium_current_m_gate + 72))
- alpha_h = 0.0085 * exp((-0.184) * (V_fast_sodium_current_h_gate + 71))
- beta_h = 2.5 / (exp((-0.082) * (V_fast_sodium_current_h_gate + 10)) + 1)
- i_si = g_si * d * f * (V_membrane - E_si) + g_si_ * d1 * (V_membrane - E_si)
- alpha_d = 0.002 * (V_secondary_inward_current_d_gate + 40) / (1 - exp((-0.1) * (V_secondary_inward_current_d_gate + 40)))
- beta_d = 0.02 * exp((-0.0888) * (V_secondary_inward_current_d_gate + 40))
- alpha_f = 0.000987 * exp((-0.04) * (V_secondary_inward_current_f_gate + 60))
- beta_f = 0.02 / (exp((-0.087) * (V_secondary_inward_current_f_gate + 26)) + 1)
- d1 = 1 / (1 + exp((-0.15) * (V_secondary_inward_current_d1_gate + 40)))
- i_K2 = I_K2 * s
- I_K2 = 2.8 * (exp((V_membrane - E_K) / 25) - 1) / (exp((V_membrane + 60) / 12.5) + exp((V_membrane + 60) / 25))
- alpha_s = 0.001 * (V_pacemaker_potassium_current_s_gate - E_s) / (1 - exp((-0.2) * (V_pacemaker_potassium_current_s_gate - E_s)))
- beta_s = 5e-05 * exp((-0.067) * (V_pacemaker_potassium_current_s_gate - E_s))
- i_x1 = x1 * I_x1
- I_x1 = 1.2 * (exp((V_membrane + 95) / 25) - 1) / exp((V_membrane + 45) / 25)
- alpha_x1 = 0.0005 * exp((V_plateau_potassium_current1_x1_gate + 50) / 12.1) / (1 + exp((V_plateau_potassium_current1_x1_gate + 50) / 17.5))
- beta_x1 = 0.0013 * exp((-(V_plateau_potassium_current1_x1_gate + 20)) / 16.67) / (1 + exp((-(V_plateau_potassium_current1_x1_gate + 20)) / 25))
- i_x2 = x2 * I_x2
- I_x2 = 25 + 0.385 * V_membrane
- alpha_x2 = 0.000127 * 1 / (1 + exp((-(V_plateau_potassium_current2_x2_gate + 19)) / 5))
- beta_x2 = 0.0003 * exp((-(V_plateau_potassium_current2_x2_gate + 20)) / 16.67) / (1 + exp((-(V_plateau_potassium_current2_x2_gate + 20)) / 25))
- i_qr = g_qr * q * r * (V_membrane - E_Cl)
- alpha_q = 0.008 * V_transient_chloride_current_q_gate / (1 - exp((-0.1) * V_transient_chloride_current_q_gate))
- beta_q = 0.08 * exp((-0.0888) * V_transient_chloride_current_q_gate)
- alpha_r = 3.3e-05 * exp(-V_transient_chloride_current_r_gate / 17)
- beta_r = 0.033 / (exp((-(V_transient_chloride_current_r_gate + 30)) / 8) + 1)
- i_K1 = I_K2 / 2.8 + 0.2 * (V_membrane - E_K1) / (1 - exp((-(V_membrane - E_K1)) / 25))
- i_Na_b = g_Nab * (V_membrane - E_Na)
- i_Cl_b = g_Clb * (V_membrane - E_Cl)

Parameters
V_membrane (V) = -78.0414 millivolt; C = 10 microF per cm2; E_Na = 40 millivolt; g_Na = 150 milliS per cm2; m = 0.0256685; V_fast_sodium_current_m_gate (V) millivolt; time_fast_sodium_current_m_gate (time) millisecond; h = 0.786564; V_fast_sodium_current_h_gate (V) millivolt; time_fast_sodium_current_h_gate (time) millisecond; g_si = 0.8 milliS per cm2; g_si_ = 0.04 milliS per cm2
E_si = 70 millivolt; d = 0.00293135; V_secondary_inward_current_d_gate (V) millivolt; time_secondary_inward_current_d_gate (time) millisecond; f = 0.808739; V_secondary_inward_current_f_gate (V) millivolt; time_secondary_inward_current_f_gate (time) millisecond; V_secondary_inward_current_d1_gate (V) millivolt; time_secondary_inward_current_d1_gate (time) millisecond; E_K = -110 millivolt; s = 0.75474; E_s = -52 millivolt
V_pacemaker_potassium_current_s_gate (V) millivolt; time_pacemaker_potassium_current_s_gate (time) millisecond; x1 = 0.0203029; V_plateau_potassium_current1_x1_gate (V) millivolt; time_plateau_potassium_current1_x1_gate (time) millisecond; x2 = 0.0176854; V_plateau_potassium_current2_x2_gate (V) millivolt; time_plateau_potassium_current2_x2_gate (time) millisecond; E_Cl = -70 millivolt; g_qr = 2.5 milliS per cm2; q = 3.11286; V_transient_chloride_current_q_gate (V) millivolt
time_transient_chloride_current_q_gate (time) millisecond; r = 0.135001; V_transient_chloride_current_r_gate (V) millivolt; time_transient_chloride_current_r_gate (time) millisecond; E_K1 = -30 millivolt; g_Nab = 0.105 milliS per cm2; g_Clb = 0.01 milliS per cm2

This is McAllister1975_CardiacPurkinjeFibres (BioModels MODEL9808533471).

Publication: PMID 1185607

This a model from the article:
Reconstruction of the electrical activity of cardiac Purkinje fibres.
McAllister RE, Noble D, Tsien RW. J Physiol. 1975; 251(1):1-59 1185607 ,
Abstract:
1. The electrical activity of Cardiac Purkinje fibres was reconstructed using a mathematical model of the membrane current. The individual components of ionic curent were described by equations which wee based as closely as possible on previous experiments using the voltage clamp technique. 2. Membrane action potentials and pace-maker activity were calculated and compared with time course of underlying changes in two functionally distinct outeard currents, iX1 and iK2. 3. The repolarization of the theoretical action potential is triggered by the onset of iX1, which becomes activated over the plateau range of potentials. iK2 also activates during the plateau but does not play a controlling role in the repolarization. Hwever, iK2 does govern the slow pace-maker depolarization through its subsequent deactivation at negative potentials. 4. The individual phases of the calculated action potential and their 'experimental' modifications were compared with published records. The upstroke is generated by a Hodgkin-Huxley type sodium conductance (gNa), and rises with a maximum rate of 478 V/sec, somewhat less than experimentally observed values ( up to 800 V/sec). The discrepancy is discussed in relation to experimental attempts at measuring gNa. 5. The ole of the transient outward chloride current (called igr) was studied in calculations of the rapid phase of repolarization and 'notch' configuration...
This model was taken from the CellML repository and automatically converted to SBML.
The original model was: McAllister, Noble, Tsien.(1975) - version05
The original CellML model was created by:
Noble,Penny,J
Department of Physiology, Anatomy & Genetics.
University of Oxford